Organism: Homo sapiens
Location: Multi-pass membrane protein; Apical cell membrane
General function: Involved in transporter activity
Specific function: Acts as an electrogenic sodium (Na(+)) and chloride (Cl-)-dependent sodium-coupled solute transporter, including transport of monocarboxylates (short-chain fatty acids including L-lactate, D-lactate, pyruvate, acetate, propionate, valerate and butyrate), lactate, mocarboxylate drugs (nicotinate, benzoate, salicylate and 5-aminosalicylate) and ketone bodies (beta-D- hydroxybutyrate, acetoacetate and alpha-ketoisocaproate), with a Na(+):substrate stoichiometry of between 4:1 and 2:1. Catalyzes passive carrier mediated diffusion of iodide. Mediates iodide transport from the thyrocyte into the colloid lumen through the apical membrane. May be responsible for the absorption of D- lactate and monocarboxylate drugs from the intestinal tract. Acts as a tumor suppressor, suppressing colony formation in colon cancer, prostate cancer and glioma cell lines. May play a critical role in the entry of L-lactate and ketone bodies into neurons by a process driven by an electrochemical Na(+) gradient and hence contribute to the maintenance of the energy status and function of neurons
Domains: SSF (PF00474)

Associated metabolites
Chloride ion; Sodium

Gene Ontology
Component: cell part; membrane
Function: transporter activity
Process: transmembrane transport; transport; establishment of localization

References
PMID 15489334, PMID 16541075, PMID 12107270, PMID 12829793, PMID 14966140, PMID 15090606, PMID 15001644, PMID 15361710, PMID 15867356, PMID 17178845, PMID 16805814, PMID 16729224, PMID 18037591, PMID 17245649

Protein: Sodium-coupled monocarboxylate transporter 1 (gene SLC5A8, UniProt Q8N695, HMDBP08227, locus 12q23.1); also called Apical iodide transporter, Electrogenic sodium monocarboxylate cotransporter, Sodium iodide-related cotransporter, Solute carrier family 5 member 8